Kinetic measurements of one enzymatic reaction
Paracoccus denitrificans: methylamine dehydrogenase (amicyanin) (EC 1.4.9.1), mauA (P22619), mauB (P29894), mauB (P29894). Source: Steady-state kinetic analysis of the quinoprotein methylamine dehydrogenase from Paracoccus denitrificans (PMID 2775197).
  - forward direction; rate law Ping Pong; pH 7.5, 30 °C; concentration(Acceptor) 0.005 M, concentration(unknown compound) 1.6e-08 M, Km(1,3-Diaminopropane) 0.0035 M, Vmax/Km(1,3-Diaminopropane) 0.06667 l g^-1 s^-1
  - forward direction

Reaction: H2O + Acceptor + 1,3-Diaminopropane <-> NH3 + 3-Aminopropanal + Reduced acceptor (SABIO-RK)